Srpr: innate immunity interactions
Curated in InnateDB. Organism: Mus musculus.

- Complex of 291 interactors (physical association; G3bp1 rna, Mug1 rna, Sepsecs rna, Kif24 rna, Rtn3 rna, Tmem210 rna, Bpifb5 rna, Bcas1 rna, Mamld1 rna, 4933411K16Rik rna, Mfge8 rna, Tead3 rna, Cope rna, P4htm rna, Dnttip1 rna, Rab11fip2 rna, Dnajc10 rna, Src rna, Fbxo28 rna, Fstl4 rna, Mrpl15 rna, Zc3h10 rna, Mob3b rna, Mt4 rna, Bdkrb1 rna, Hmox1 rna, 6030452D12Rik rna, Ubr3 rna, Ikbke rna, Ctnna1 rna, Dcaf7 rna, Kndc1 rna, Camk1g rna, Dcaf5 rna, Hira rna, Ranbp2 rna, Kpnb1 rna, Mink1 rna, BC025446 rna, 1700019G17Rik rna, Ddx17 rna, Taar9 rna, Pgf rna, Mapk8ip2 rna, Rps2 rna, Slc25a4 rna, Chid1 rna, Slc25a1 rna, Pycrl rna, Tmprss3 rna, Gm6460 rna, Draxin rna, Tnxb rna, Fus rna, Rangap1 rna, Stk17b rna, Gtpbp6 rna, Fgfr4 rna, Miox rna, 2310061C15Rik rna, Tnrc6c rna, Nlrc5 rna, Epn1 rna, Dlst rna, Neu1 rna, Asb13 rna, Rere rna, Luc7l2 rna, Srsf1 rna, Ccnc rna, Ebf4 rna, Chd4 rna, Mknk2 rna, Hadh rna, Scarf2 rna, 2310036O22Rik rna, Acsf2 rna, Cxcr4 rna, Ddi2 rna, Mtch2 rna, Zfp692 rna, Ifngr2 rna, March6 rna, Rundc3a rna, Snhg3 rna, Kpna2 rna, Sox15 rna, BC005537 rna, Hdac10 rna, Pcsk7 rna, Npm3 rna, Pfkl rna, Gabarap rna, Serpina10 rna, Ddx51 rna, Sdk2 rna, Csnk1g2 rna, Pi4ka rna, Rnf115 rna, Sumo3 rna, Gnpat rna, Masp2 rna, Tbrg4 rna, Vamp2 rna, Sdf2l1 rna, Alg9 rna, Cth rna, Parvg rna, Tssk5 rna, Sh3rf1 rna, Zranb2 rna, Sec24c rna, Recql5 rna, Psmd6 rna, Parl rna, Rsl24d1 rna, Rnf5 rna, Mdn1 rna, Rab4b rna, Rexo1 rna, Thumpd3 rna, Atp13a2 rna, Pou2af1 rna, Timm23 rna, Chd3 rna, Tmbim6 rna, Ifrd2 rna, Srsf5 rna, Gnas rna, Smg5 rna, Hnrnpab rna, Mal rna, Pex19 rna, Srpr rna, Rnf4 rna, Olfr1163 rna, Traf2 rna, Bap1 rna, Aspa rna, Shisa5 rna, Acaca rna, Ddx50 rna, Olfr684 rna, Rbx1 rna, Coq6 rna, Dtnb rna, Eif4g1 rna, Morc2a rna, Opn5 rna, Anapc2 rna, Lrrc33 rna, Rabggtb rna, Pdia6 rna, Tcf3 rna, Glt8d1 rna, Wdr61 rna, Inhbb rna, Adnp2 rna, Ilf3 rna, Ubp1 rna, Ranbp3 rna, R3hdm1 rna, Mcm7 rna, Xrn2 rna, Hiat1 rna, Mcm4 rna, Pa2g4 rna, P2rx4 rna, Dand5 rna, Slc29a1 rna, Elovl1 rna, Ccna2 rna, Rbm38 rna, Dtymk rna, Appbp2 rna, ORF61 rna, Mef2d rna, Mkrn1 rna, Tkt rna, Ddx49 rna, Dgkz rna, Amy1 rna, Nat10 rna, Ankzf1 rna, Cabin1 rna, Ptp4a2 rna, Lactb2 rna, Pml rna, Imp3 rna, Polr2d rna, Bst2 rna, Emd rna, 2010204K13Rik rna, D4Wsu53e rna, Lrrc71 rna, Rcl1 rna, Arhgap23 rna, Ahcy rna, Bhlhe40 rna, Cyb5r1 rna, Bag3 rna, Ivns1abp rna, Lphn1 rna, Ak2 rna, Spcs3 rna, Tug1 rna, Nedd8 rna, B4galt1 rna, Pitpnm2 rna, 2410001C21Rik rna, Actc1 rna, Rasal1 rna, Rnf123 rna, TDPOZ1 rna, 1300001I01Rik rna, Xrcc6bp1 rna, Rer1 rna, Cyb5b rna, Pcnp rna, Stmn1 rna, Nup62 rna, Gna11 rna, Ncapd2 rna, Dpp7 rna, Vipas39 rna, Arfgap1 rna, Cd72 rna, Mll2 rna, Klhdc2 rna, Mll3 rna, Rmnd1 rna, 2810008D09Rik rna, Wdr77 rna, Slc35c2 rna, Tlk2 rna, Pdcd6 rna, Irf3 rna, Rgl2 rna, Rrnad1 rna, Clk1 rna, BC005624 rna, Zcchc17 rna, Fermt3 rna, Dync1li1 rna, Ing4 rna, Ace rna, Mettl22 rna, Tef rna, Dnaja3 rna, Pafah1b3 rna, Pdcd11 rna, Atp2a1 rna, Sall1 rna, Ctsa rna, Atg4d rna, Rbm6 rna, Slc25a12 rna, Psmb7 rna, Dctn2 rna, Ino80 rna, Chtop rna, Fbxl3 rna, Bmi1 rna, Csnk1d rna, Arl1 rna, Clcn4-2 rna, Tuba3a rna, Oxct1 rna, Trim25 rna, Tbc1d23 rna, Pnp rna, Mbtd1 rna, Trim11 rna, Akt3 rna, Kif1c rna, Prpsap1 rna, Smap2 rna, Larp1 rna, Olfr456 rna, Supt4h1 rna, Spata2 rna, Uhrf1bp1l rna, Sae1 rna). rna immunoprecipitation, B cell, spleen, PMID 23553835